Complex: GRK2-OXTR complex
Species: Homo sapiens
Database: CORUM
Description: The observations represent conclusive evidence for the involvement of GRK2 in oxytocin receptor (OTR) phosphorylation, internalization and desensitization. The studies show clearly in real time that GRK2/OTR interactions precede the beta-arrestin/OTR association, and that the latter interaction is dependent on the former one (PMID: 14976224).
Functions: desensitization of G protein-coupled receptor signaling pathway; G protein-coupled receptor internalization; G protein-coupled receptor signaling pathway
Cell line: COS-7 cells
Purification: bioluminescence resonance energy transfer; coimmunoprecipitation
Reference: PMID 14976224

Subunits (2):
- OXTR (oxytocin receptor): Oxytocin receptor
- GRK2 (G protein-coupled receptor kinase 2): Beta-adrenergic receptor kinase 1
